4N-2mthio-5oxo-3Spyrrolidine-2-COOH-HlmE (cpd36287) in ModelSEED biochemistry

formula C20H32N5O10PR2S3, charge 0; SMILES *[NH2+][C@@H](COP(=O)([O-])OCC(C)(C)[C@@H](O)C(=O)NCCC(=O)NCCSC(=O)C1(C=S)NC(=O)C([NH3+])C1[S-])C(*)=O

Synonyms: 4-amino-2-(methanethioyl)-5-oxo-3-sulfanylpyrrolidine-2-carboxyl-[HlmE non-ribosomal peptide synthetase]

MetaCyc 4N-2mthio-5oxo-3Spyrrolidine-2-COOH-HlmE

Formed in:
- Cys-Cys-HlmE <=> H+ + 4N-2mthio-5oxo-3Spyrrolidine-2-COOH-HlmE (rxn46810)
Consumed in:
- H2O + 4N-2mthio-5oxo-3Spyrrolidine-2-COOH-HlmE <=> H+ + ACP + 4-amino-2-(methanethioyl)-5-oxo-3-sulfanylpyrrolidine-2-carboxylate (rxn40987)